A KEGG ortholog group

Functional classification:
- KEGG Orthology (KO) > Brite Hierarchies > Protein families: genetic information processing > Transcription factors
- Transcription factors > Prokaryotic type > Helix-turn-helix > LysR family

This ortholog is LysR family transcriptional regulator, transcription activator of glutamate synthase operon.
KEGG ortholog K09681
Symbol: gltC

Genes in model organisms:
- Bacillus subtilis subsp. subtilis 168: gltC

Cross-references:
- COG: COG0583

References:
- Bohannon DE and Sonenshein AL. Positive regulation of glutamate biosynthesis in Bacillus subtilis. J Bacteriol 171:4718-27 (1989) PMID:2548995
- Commichau FM et al. A regulatory protein-protein interaction governs glutamate biosynthesis in Bacillus subtilis: the glutamate dehydrogenase RocG moonlights in controlling the  transcription factor GltC. Mol Microbiol 65:642-54 (2007) doi:10.1111/j.1365-2958.2007.05816.x
